MNXR171532: reaction in the MetaNetX namespace

Reaction: 2 (9Z)-octadecenoate (MNXM1364393) + 2 H(+) (MNXM1) + sn-glycero-3-phosphoethanolamine (MNXM734941) = 1,2-di-(9Z-octadecenoyl)-sn-glycero-3-phosphoethanolamine (MNXM737425) + 2 H2O (WATER)
Mass and charge balanced.
Compounds:
- (9Z)-octadecenoate (MNXM1364393; chebi:30823), C18H33O2, charge -1, SMILES CCCCCCCC/C=C\CCCCCCCC(=O)[O-]
- H(+) (MNXM1; mnx:PROTON), H, charge 1, SMILES [H+]
- sn-glycero-3-phosphoethanolamine (MNXM734941; chebi:143890), C5H14NO6P, charge 0, SMILES [NH3+]CCOP(=O)([O-])OC[C@H](O)CO
- 1,2-di-(9Z-octadecenoyl)-sn-glycero-3-phosphoethanolamine (MNXM737425; chebi:74986), C41H78NO8P, charge 0, SMILES CCCCCCCC/C=C\CCCCCCCC(=O)OC[C@H](COP(=O)([O-])OCC[NH3+])OC(=O)CCCCCCC/C=C\CCCCCCCC
- H2O (WATER; mnx:WATER), H2O, charge 0, SMILES [H]O[H]

The same reaction in each source database:
- Rhea 60624: 1,2-di-(9Z-octadecenoyl)-sn-glycero-3-phosphoethanolamine + 2 H2O = sn-glycero-3-phosphoethanolamine + 2 (9Z)-octadecenoate + 2 H(+)
